Pathway figure: Signaling Pathways of E2Fs in Gastric Cancer (TGFB Signaling Pathway)
Paper: Novel Potential Therapeutic Target for E2F1 and Prognostic Factors of E2F1/2/3/5/7/8 in Human Gastric Cancer. Xuhong Liu, et al. Mol Ther Methods Clin Dev. 2020 Sep 11;18:824-838. PMC7479313, F15
Text mining of the figure suggests these Homo sapiens genes: MUC2, CDX2, TERT, ERBB2, APC, SHH, POLK, RARA, ATR, BCL2, HGF, SAV1

Caption: Signaling Pathways of E2Fs in Gastric Cancer (TGF-β Signaling Pathway)
